ETR1 (SGD:S000000230)
GO-CAM causal activity model. Organism: Saccharomyces cerevisiae S288C.

Annotated activities:
- ETR1 has enoyl-[acyl-carrier-protein] reductase (NADPH) activity [direct assay: PMID 11509667]
- ETR1 acts in fatty acid biosynthetic process [mutant phenotype: PMID 11509667]
- ETR1 acts in aerobic respiration [mutant phenotype: PMID 11509667]
Other statements:
- ETR1 (located in mitochondrion) [high throughput direct assay: PMID 16823961]